Signalling map from SPIKE. Organism: Homo sapiens.

- MIR221 inhibits (-) KIT [PMID 16330772]
- MIR221 inhibits (-) ESR1. quantitative RT-PCR [PMID 18790736]
- MIR221 inhibits (-) CDKN1C. activity assay [PMID 18413744, 18521080]
- MIR221 inhibits (-) CDKN1B [PMID 18413744, 18521080]
- MIR221 inhibits (-) CDKN1B by mrna stability [PMID 19424584, 19730150]
- MIR222 inhibits (-) KIT by mrna stability [PMID 16330772]
- MIR222 inhibits (-) ESR1. quantitative RT-PCR [PMID 18790736]
- MIR222 inhibits (-) CDKN1C. Luciferase activity assay [PMID 18413744, 18521080]
- MIR222 inhibits (-) CDKN1B. activity assay [PMID 18413744, 18521080]
- SCF-FBXW7 inhibits (-) FBXO5 by ubiquitination [PMID 15678131]
- SCF-FBXW7 inhibits (-) MYC by ubiquitination [PMID 10706881, 16989775]
- SCF-FBXW7 inhibits (-) NOTCH1 by ubiquitination [PMID 17646408]
- SCF-FBXW7 inhibits (-) CDKN1B by ubiquitination [PMID 15199159]
- PROX1 inhibits (-) ATOH1 by transcription regulation [PMID 18652815]
- PROX1 inhibits (-) GFI1 by translational regulation [PMID 18652815]
- ATOH1 activates (+) POU4F3 by transcription regulation [PMID 15254021]
- POU4F3 activates (+) LHX3 by transcription regulation [PMID 17331196]
- POU4F3 activates (+) NTF3 by transcription regulation [PMID 15465029]
- POU4F3 activates (+) BDNF by transcription regulation [PMID 15465029]
- POU4F3 activates (+) GFI1 by transcription regulation [PMID 15254021]
- AKT1 activates (+) CDKN1B by phosphorylation. Phosphorylation of p27 at Thr-157 by AKT-1 induce its cytoplasmic localization.PMID: 12851486 [PMID 11231573, 16288292, 18319725]
- KMT2A activates (+) CDKN1B by transcription regulation [PMID 16997566]
- MIR145 inhibits (-) STAT1 by mrna stability [PMID 20098684]
- STAT1 activates (+) CDKN1B by transcription regulation [PMID 17992189]
- MIR181A2 inhibits (-) CDKN1B by translational regulation [PMID 19273599]
- SCF-FBXO31 inhibits (-) CCND1 by ubiquitination [PMID 19412162]
- SKP1 inhibits (-) CCND1 by ubiquitination [PMID 17081987]
- TP53 activates (+) FBXW7 by transcription regulation [PMID 12824889]
- FBXW7 inhibits (-) MYC by ubiquitination [PMID 16023596]
- MYC activates (+) CUL1 by transcription regulation [PMID 16915296]
- WNT1 activates (+) JAG1 [PMID 18495817]
- ZBTB16 inhibits (-) GFI1 by transcription regulation [PMID 19723763]
- GFI1 inhibits (-) BAX by transcription regulation [PMID 12874834]
- GFI1 activates (+) CDKN1C by translational regulation [PMID 18652815]
- JAG1 activates (+) NOTCH1 by transcription regulation [PMID 18495817]
- JAG1 activates (+) CDKN1B [PMID 16495313]
- NOTCH1 activates (+) JAG1 by transcription regulation [PMID 18495817]
- GJB2 activates (+) GJB6 [PMID 19047647]
- GJB6 activates (+) GJB2 [PMID 19047647]
- SCF-FBXW7 consists of SKP1, CUL1, FBXW7
- SCF-FBX4-aLpha-B Crystallin consists of SKP1
- SCF-FBXO31 consists of SKP1, CUL1
- SCF-SKP2 ubiquitin ligasse consists of SKP1

Genes (79): ABL1, AKT1, ALK, ATOH1, AXL, BAX, BDNF, CCND1, CDKN1B, CDKN1C, CUL1, DDR1, DDR2, EGFR, EPHA1, EPHA2, EPHA3, EPHA4, EPHA5, EPHA7, EPHA8, EPHB1, EPHB2, EPHB3, EPHB4, ERBB3, ERBB4, ESR1, FBXO2, FBXO5, FBXW7, FGFR2, FGFR3, FGFR4, FLT1, FLT3, FLT4, GFI1, GJB2, GJB3, GJB6, HDAC1, HDAC2, HDAC3, HHIP, JAG1, KDR, KIT, KMT2A, LHX3, LTK, MERTK, MET, MIR145, MIR181A2, MIR221, MIR222, MST1R, MUSK, MYC, MYCN, NOTCH1, NTF3, NTRK1, NTRK2, NTRK3, POU4F3, PROX1, ROR1, ROR2, ROS1, SKP1, STAT1, TEK, TIE1, TP53, TYRO3, WNT1, ZBTB16

Map: The GJB2 Interactions in the Ear
Mutations in GJB2, the gene encoding the gap-junction protein connexin 26, are the most common cause of autosomal recessive non-syndromic deafness in many populations across the world. Recent findings show that in addition to the role in the circulation of potassium ions in the inner ear, in which other connexins are involved as well, gap junctions have been implicated in intercellular signaling among nonsensory cells, together with proteins of the epithelial support complex (ESC), and may be involved in the maintenance of the endothelial barrier in the stria vascularis.